Pathway figure: Presentation of the effects of ghrelin on pyroptosis
Paper: Emerging Relevance of Ghrelin in Programmed Cell Death and Its Application in Diseases. Xue Zhang, et al. Int J Mol Sci. 2023 Dec;24(24). PMC10743592, F1
Possible Homo sapiens genes, matched automatically to the figure's text: STS, PYCARD, GHSR, IL1A, IL1B, IL18, GSDMD

Caption: Presentation of the effects of ghrelin on pyroptosis. When ghrelin binds to its receptor, the hormone can inhibit pyroptosis. Pyroptosis is divided into two pathways—the canonical pathway and the non-canonical pathway. In the canonical pathway, ghrelin can decrease the levels of inflammasome consisting of caspase-1, sensor proteins and ACS, active caspase-1, cytokines IL-1β/IL-18, and N-GSDMD. In the non-canonical pathway, the level of N-GSDMD can be affected. These arrows all show that the levels of these molecules decrease. The figure is made using Biorender
